Diphthine synthase (DPH5, YLR172C, UniProt P32469); also called Diphthamide biosynthesis methyltransferase

Organism: Saccharomyces cerevisiae S288C
EC: 2.1.1.314
Location: Cytoplasm
General function: Involved in methyltransferase activity
Specific function: Required for the methylation step in diphthamide biosynthesis

Reactions
2-(3-Carboxy-3-aminopropyl)-L-histidine + S-Adenosylmethionine => S-Adenosylhomocysteine + hydron + 2-(3-Carboxy-3-(methylammonio)propyl)-L-histidine

Metabolites
2-(3-Carboxy-3-aminopropyl)-L-histidine; S-Adenosylhomocysteine; S-Adenosylmethionine; 2-(3-Carboxy-3-(methylammonio)propyl)-L-histidine; S-Adenosyl-L-methionine; 2-[3-carboxy-3-(methylammonio)propyl]-L-histidine; hydron

Gene Ontology
Function: transferase activity, transferring one-carbon groups; methyltransferase activity; S-adenosylmethionine-dependent methyltransferase activity; diphthine synthase activity; catalytic activity; transferase activity
Process: protein modification process; peptidyl-amino acid modification; peptidyl-histidine modification; peptidyl-diphthamide metabolic process; peptidyl-diphthamide biosynthetic process from peptidyl-histidine; metabolic process; macromolecule metabolic process; macromolecule modification

References
PMID 1508200, PMID 9169871, PMID 17322287, PMID 8373805, PMID 14562095, PMID 14562106, PMID 17330950, PMID 18407956